MNXR165241: reaction in the MetaNetX namespace

Reaction: L-cysteine + a tRNAPro = an L-cysteinyl-[tRNAPro] + H2O
Not balanced or not checked.
Compounds:
- L-cysteine (MNXM738068; chebi:35235), C3H7NO2S, charge 0, SMILES [NH3+][C@@H](CS)C(=O)[O-]
- a tRNAPro (MNXM90667; metacycM:PRO-tRNAs), C28H34N11O21P3*, charge -3, SMILES [*]OP(=O)([O-])OC[C@H]1O[C@@H](N2C=CC(N)=NC2=O)[C@H](O)[C@@H]1OP(=O)([O-])OC[C@H]1O[C@@H](N2C=CC(N)=NC2=O)[C@H](O)[C@@H]1OP(=O)([O-])OC[C@H]1O[C@@H](N2C=NC3=C(N)N=CN=C32)[C@H](O)[C@@H]1O
- an L-cysteinyl-[tRNAPro] (MNXM743855; metacycM:Cys-tRNA-Pro), C31H40N12O22P3S*, charge -2, SMILES [*]OP(=O)([O-])OC[C@H]1O[C@@H](N2C=CC(N)=NC2=O)[C@H](O)[C@@H]1OP(=O)([O-])OC[C@H]1O[C@@H](N2C=CC(N)=NC2=O)[C@H](O)[C@@H]1OP(=O)([O-])OC[C@H]1O[C@@H](N2C=NC3=C(N)N=CN=C32)[C@H](OC(=O)[C@@H]([NH3+])CS)[C@@H]1O
- H2O (WATER; mnx:WATER), H2O, charge 0, SMILES [H]O[H]
EC numbers: 3.1.1.M26

The same reaction in each source database:
- MetaCyc RXN-21077: an L-cysteinyl-[tRNAPro] + H2O => a tRNAPro + L-cysteine + H+
